Pathway figure: Pathways of isoprenoid biosynthesis and utilization in Bacillus subtilis
Paper: Accumulation of heptaprenyl diphosphate sensitizes Bacillus subtilis to bacitracin: Implications for the mechanism of resistance mediated by the BceAB transporter. Anthony W. Kingston, et al. Mol Microbiol. ;93(1):37-49. PMC4077933, F1

Caption: Pathways of isoprenoid biosynthesis and utilization in Bacillus subtilis. Isopentenyl diphosphate is synthesized via the methylerythritol phosphate (MEP) pathway (). UppS adds eight consecutive isopentenyl diphosphate groups to the C15 farnesyl diphosphate (FPP) to generate undecaprenyl pyrophosphate (UPP=C55-PP), a key intermediate in the synthesis of cell wall components (). The heterodimeric enzyme HepST also functions as a prenyltransferase and adds four isoprenyl units in head-to-tail condensation with FPP to generate the C35 intermediate, heptaprenyl diphosphate (C35-PP) (). The C35-PP intermediate is a substrate for YtpB, catalyzing the committed step in the synthesis of sesquarterpenes (). The sesquarterpene shown has recently been named baciterpenol A (). C35-PP is also a substrate for MenA, a central enzyme of the menaquinone-7 biosynthesis pathway (). Depending on the growth conditions, MenA activity can be limited by the availability of the co-substrate 1,4-dihydroxy-2-naphthoic acid (DHNA) (see text for details), a metabolite derived from the central branch point intermediate chorismate.
